Relations of Homo sapiens PITPNB in Comparative Toxicogenomics Database, through Pathway Commons
Gene-to-gene relations here were derived automatically, often by joining two papers through a shared chemical. They need not mean that one gene acts on the other.

PITPNB has its state changed by OGA.
PITPNB is affected by 17beta-estradiol [PMID 31614463]; 4,4'-sulfonyldiphenol [PMID 34186270]; FR900359 [PMID 37730182]; L-BMAA [PMID 27796937]; N(alpha)-methyl-L-tryptophan [PMID 31054353]; Resveratrol [PMID 23557933]; Vincristine [PMID 23649840]; acrolein [PMID 32699268]; aflatoxin B1 [PMID 27153756, 30157460]; all-trans-retinoic acid [PMID 15498508, 33167477]; alpha-pinene [PMID 32699268]; aminoglutethimide [PMID 26102013]; aristolochic acid A [PMID 33212167]; atrazine [PMID 22378314]; benzo[a]pyrene [PMID 33278487]; benzo[a]pyrene diol epoxide I [PMID 19150397, 20382639]; bisphenol A [PMID 25181051, 29275510]; bisphenol F [PMID 34186270]; cadmium dichloride [PMID 26472689]; cisplatin [PMID 27392435]; clozapine [PMID 34122009]; copper(II) sulfate [PMID 19549813]; cyclosporin A [PMID 20106945]; doxorubicin [PMID 29803840]; enzyme inhibitor [PMID 23301498].
PITPNB is affected by gallic acid [PMID 34408198]; hydrogen peroxide [PMID 18951874, 20044591]; hydroquinone O-beta-D-glucopyranoside [PMID 17103032]; ivermectin [PMID 32959892]; kojic acid [PMID 16595896]; lithium chloride [PMID 15711924]; ochratoxin A [PMID 26861962]; ozone [PMID 32699268, 35430440]; sodium arsenite [PMID 17879257]; sodium dodecyl sulfate [PMID 21469165]; sunitinib [PMID 31533062]; tamibarotene [PMID 15498508]; theophylline [PMID 18951874]; valproic acid [PMID 29154799]; volatile organic compound [PMID 32699268].